Epidermal Growth Factor Receptor Signaling to the MAPK Pathway Bypasses RAS in Pancreatic Cancer Cells
Epidermal Growth Factor Receptor Signaling to the MAPK Pathway Bypasses RAS in Pancreatic Cancer Cells. Sangjun Lee, et al. Pancreas. ;45(2):286-292. PMC5891223, Figure 5

PI3K and CDC42 pathways are not involved in ERK phosphorylation. Alternate pathways that bypass oncogenic RAS in the activation of EGFR-mediated MAPK pathway may be present in pancreatic cancer cells.

Text mining of the figure suggests these Homo sapiens genes: EGF, CDC42, PAK1, EGFR
